MNXR167657: reaction in the MetaNetX namespace

Reaction: (2E,8Z,11Z,14Z,17Z,20Z,23Z)-hexacosaheptaenoyl-CoA + H2O = (3R)-hydroxy-(8Z,11Z,14Z,17Z,20Z,23Z)-hexacosahexaenoyl-CoA
Mass and charge balanced.
Compounds:
- (2E,8Z,11Z,14Z,17Z,20Z,23Z)-hexacosaheptaenoyl-CoA (MNXM145986; chebi:76493), C47H68N7O17P3S, charge -4, SMILES CC/C=C\C/C=C\C/C=C\C/C=C\C/C=C\C/C=C\CCCC/C=C/C(=O)SCCNC(=O)CCNC(=O)[C@H](O)C(C)(C)COP(=O)([O-])OP(=O)([O-])OC[C@H]1O[C@@H](N2C=NC3=C2N=CN=C3N)[C@H](O)[C@@H]1OP(=O)([O-])[O-]
- H2O (WATER; mnx:WATER), H2O, charge 0, SMILES [H]O[H]
- (3R)-hydroxy-(8Z,11Z,14Z,17Z,20Z,23Z)-hexacosahexaenoyl-CoA (MNXM146010; chebi:76491), C47H70N7O18P3S, charge -4, SMILES CC/C=C\C/C=C\C/C=C\C/C=C\C/C=C\C/C=C\CCCC[C@@H](O)CC(=O)SCCNC(=O)CCNC(=O)[C@H](O)C(C)(C)COP(=O)([O-])OP(=O)([O-])OC[C@H]1O[C@@H](N2C=NC3=C2N=CN=C3N)[C@H](O)[C@@H]1OP(=O)([O-])[O-]

The same reaction in each source database:
- Rhea 39579: (3R)-hydroxy-(8Z,11Z,14Z,17Z,20Z,23Z)-hexacosahexaenoyl-CoA = (2E,8Z,11Z,14Z,17Z,20Z,23Z)-hexacosaheptaenoyl-CoA + H2O
